D-Galactonate (cpd00653) in ModelSEED biochemistry

formula C6H11O7, charge -1, mass 195.0; SMILES O=C([O-])[C@H](O)[C@@H](O)[C@@H](O)[C@H](O)CO; InChIKey RGHNJXZEOKUKBD-MGCNEYSASA-M

Synonyms: D-Galactonic acid

KEGG C00880; MetaCyc D-GALACTONATE; ChEBI 12931; BiGG galctn__D

Formed in:
- H2O + O2 + Galactose => H2O2 + H+ + D-Galactonate (rxn00814, EC 1.1.3.9)
- H2O + D-Galactono-1,4-lactone => H+ + D-Galactonate (rxn02174, EC 3.1.1.25)
- H+ [outside] + D-Galactonate [outside] <=> H+ [inside] + D-Galactonate [inside] (rxn08578)
- D-Galactonate [inside] <=> D-Galactonate [outside] (rxn08579)
- H2O + O2 + beta D-Galactose => H2O2 + H+ + D-Galactonate (rxn15132, EC 1.1.3.9)
- H2O + O2 + alpha-D-Galactose => H2O2 + H+ + D-Galactonate (rxn15133, EC 1.1.3.9)
- H2O + D-Galactono-1,5-lactone <=> H+ + D-Galactonate (rxn40356)
- H2O => D-Galactonate (rxn45881, EC 4.2.1.6)
- 2 H+ [outside] + D-Galactonate [outside] <=> 2 H+ [inside] + D-Galactonate [inside] (rxn58500)
Consumed in:
- D-Galactonate => H2O + 2-Dehydro-3-deoxy-D-galactonate (rxn02173, EC 4.2.1.6)